PGRMC1: innate immunity interactions
Curated in InnateDB. Organism: Homo sapiens.

- ADRB2 physically associates with PGRMC1 (physical association). coimmunoprecipitation, epithelial cell, embryonic kidney cell line, PMID 23798571